# Chlorfenapyr
KEGG compound C18455

Properties:
* Formula: C15H11BrClF3N2O
* Exact mass: 405.9695
* Mol weight: 407.61

Classification:
* Pesticides > Pesticides > Insecticides > Others

Cross-references:
* CAS: 122453-73-0
* PubChem: 124489129
